GDP-L-fucose + iso-nLc8Cer <=> GDP + Monofucosyllactoisooctaosylceramide
KEGG reaction R06085

Equation:
GDP-L-fucose + iso-nLc8Cer <=> GDP + Monofucosyllactoisooctaosylceramide

Pathways:
- Glycosphingolipid biosynthesis - lacto and neolacto series (map00601)

Enzymes:
- type 1 galactoside alpha-(1,2)-fucosyltransferase (EC 2.4.1.69)

Orthologs:
- galactoside 2-L-fucosyltransferase 1/2 (FUT1_2, K00718): human FUT1, FUT2

Comment:
- subsequently R06086
